Cnr1, cannabinoid receptor 1 (brain) (Rattus norvegicus)

Lipid-related gene in the LIPID MAPS Proteome Database (LMP012483). Gene ID 25248. UniProt P20272.

Synonyms: SKR6R;
Alternate names: cannabinoid receptor 1; CB1; CB-R; brain-type cannabinoid receptor;
Map Location: 5q21
Summary: G-protein coupled receptor for psychoactive cannabinoids; may mediate inhibition of NO production and participate in retrograde signaling by endocannabinoids [RGD, Feb 2006]
Function: Involved in cannabinoid-induced CNS effects. Acts by inhibiting adenylate cyclase. Could be a receptor for anandamide. Inhibits L-type Ca(2+) channel current.
Ptm: Palmitoylation at Cys-416 is important for recruitment at both plasma membrane and lipid rafts
Similarity: Belongs to the G-protein coupled receptor 1 family
Subcellular Location: Cell membrane; Multi-pass membrane protein.
Subunit: Interacts (via C-terminus) with CNRIP1
KEGG pathways: Neuroactive ligand-receptor interaction; Rap1 signaling pathway; Retrograde endocannabinoid signaling
Reactome pathways: Class A/1 (Rhodopsin-like receptors); G alpha (i) signalling events; GPCR downstream signaling; GPCR ligand binding; Signaling by GPCR; Signal Transduction
GO function: cannabinoid receptor activity (IMP); drug binding (IMP)
GO process: adenylate cyclase-modulating G-protein coupled receptor signaling pathway (ISS); aging (IMP); cannabinoid signaling pathway (IMP); glucose homeostasis (IEA); G-protein coupled receptor signaling pathway (IMP); learning or memory (IMP); maternal process involved in female pregnancy (IEP); memory (IDA); negative regulation of action potential (IMP); negative regulation of blood pressure (IMP); negative regulation of dopamine secretion (IMP); negative regulation of fatty acid beta-oxidation (IMP); negative regulation of ion transport (IDA); negative regulation of mast cell activation (IDA); negative regulation of nitric-oxide synthase activity (IMP); positive regulation of acute inflammatory response to antigenic stimulus (IMP); positive regulation of apoptotic process (IMP); positive regulation of blood pressure (IMP); positive regulation of fever generation (IMP); positive regulation of neuron projection development (IDA); regulation of feeding behavior (IMP); regulation of insulin secretion (IMP); regulation of lipid metabolic process (IMP); regulation of penile erection (IMP); regulation of synaptic transmission, GABAergic (IMP); regulation of synaptic transmission, glutamatergic (IMP); response to cocaine (IMP); response to ethanol (IMP); response to lipopolysaccharide (IMP); response to morphine (IMP); response to nicotine (IMP); response to nutrient (IEP); sensory perception of pain (IMP); spermatogenesis (IEP)
GO component: integral component of membrane (IEA); plasma membrane (IEA)
Domains: Cannabinoid receptor family; Cannabinoid receptor type 1; G protein-coupled receptor, rhodopsin-like; GPCR, rhodopsin-like, 7TM